Pathway figure: Serum Metabolomic Response of Myasthenia Gravis Patients to Chronic Prednisone Treatment
Paper: Serum Metabolomic Response of Myasthenia Gravis Patients to Chronic Prednisone Treatment. Manjistha Sengupta, et al. PLoS One. 2014;9(7):e102635. PMC4102553, F3
Candidate Homo sapiens genes, from OCR of the figure and alias matching: CUX1, MBOAT7, CUX2, PEMT

Caption: The figure represents glycerophospholipid metabolism pathway from KEGG resource showing the metabolites that change significantly in MG patients after prednisone treatment. The metabolites marked in red shows increase in T2 (post-treatment) population and the ones marked in green shows decrease in abundance in T2. The figure is a screen shot from, http://www.genome.jp/kegg-bin/show_pathway?map=map00564&show_description=show.
